Atg12 (MGI:MGI:1914776)
GO-CAM causal activity model. Organism: Mus musculus.

Annotated activities:
- Atg12 acts causally upstream of or within autophagy [author statement supported by traceable reference: PMID 11890701]
- Atg12 has protein binding; input Atg7 [physical interaction: PMID 11890701]
- Atg12 has protein binding; input Atg10 [physical interaction: PMID 12482611]
Other statements:
- Atg12 (located in autophagosome) [sequence orthology: PMID 24954904]